Pathway: polypeptide chain elongation
Organism: Wolbachia pipientis subsp. Culex pipiens (strain wPip)

Class: Protein biosynthesis

Member: Elongation factor P, gene efp (WP0780), UniProt B3CLX0
  Location: Cytoplasm
  Function: Involved in peptide bond synthesis. Stimulates efficient translation and peptide-bond synthesis on native or reconstituted 70S ribosomes in vitro. Probably functions indirectly by altering the affinity of the ribosome for aminoacyl-tRNA, thus increasing their reactivity as acceptors for peptidyl transferase.
  Evidence for the pathway: by sequence model
